A compound

Properties:
  Formula: C14H12O5
  Exact mass: 260.0685
  Mol weight: 260.24

Pathways:
  Biosynthesis of plant secondary metabolites (map01060)

Classification:
  Lipids > PK  Polyketides > PK13 Aromatic polyketides > PK1311 Benzopyranoids
  Phytochemical compounds > Polyketides > Pyrones > Chromones

The compound described above: Khellin
KEGG compound C09010

Cross-references:
  CAS: 82-02-0
  PubChem: 11202
  LIPIDMAPS: LMPK13110001
  KNApSAcK: C00002431
  NIKKAJI: J24.827D
